References for The Ca2+ Channel-targeting Spider Toxin (CST) Family (TC 8.B.6)

Chong, Y., J.L. Hayes, B. Sollod, S. Wen, D.T. Wilson, P.G. Hains, W.C. Hodgson, K.W. Broady, G.F. King, and G.M. Nicholson. (2007). The omega-atracotoxins: selective blockers of insect M-LVA and HVA calcium channels. Biochem Pharmacol 74: 623-638.
Corzo, G., P. Escoubas, E. Villegas, I. Karbat, D. Gordon, M. Gurevitz, T. Nakajima, and N. Gilles. (2005). A spider toxin that induces a typical effect of scorpion α-toxins but competes with β-toxins on binding to insect sodium channels. Biochemistry 44: 1542-1549.
Corzo, G., P. Escoubas, M. Stankiewicz, M. Pelhate, C.P. Kristensen, and T. Nakajima. (2000). Isolation, synthesis and pharmacological characterization of δ-palutoxins IT, novel insecticidal toxins from the spider Paracoelotes luctuosus (Amaurobiidae). Eur J Biochem 267: 5783-5795.
Khan, S.A., Y. Zafar, R.W. Briddon, K.A. Malik, and Z. Mukhtar. (2006). Spider venom toxin protects plants from insect attack. Transgenic Res 15: 349-357.
Luch, A. (2010). Mechanistic insights on spider neurotoxins. EXS. 100: 293-315.
Pluzhnikov, K., A. Vassilevski, Y. Korolkova, A. Fisyunov, O. Iegorova, O. Krishtal, and E. Grishin. (2007). omega-Lsp-IA, a novel modulator of P-type Ca2+ channels. Toxicon. 50: 993-1004.
Trachsel, C., D. Siegemund, U. Kämpfer, L.S. Kopp, C. Bühr, J. Grossmann, C. Lüthi, M. Cunningham, W. Nentwig, L. Kuhn-Nentwig, S. Schürch, and J. Schaller. (2012). Multicomponent venom of the spider Cupiennius salei: a bioanalytical investigation applying different strategies. FEBS J. 279: 2683-2694.
Wang, X., R. Smith, J.I. Fletcher, H. Wilson, C.J. Wood, M.E. Howden, and G.F. King. (1999). Structure-function studies of omega-atracotoxin, a potent antagonist of insect voltage-gated calcium channels. Eur J Biochem 264: 488-494.
Yamaji, N., M.J. Little, H. Nishio, B. Billen, E. Villegas, Y. Nishiuchi, J. Tytgat, G.M. Nicholson, and G. Corzo. (2009). Synthesis, solution structure, and phylum selectivity of a spider δ-toxin that slows inactivation of specific voltage-gated sodium channel subtypes. J. Biol. Chem. 284: 24568-24582.